One subsystem of iETEC_1333, a genome-scale metabolic model of Escherichia coli ETEC H10407: 1 reaction.

1. Urocanase, EC 4.2.1.49
   H2O + Urocanate → 4-Imidazolone-5-propanoate  (cytosol) Closed in the default model.

Subsystem: Histidine metabolism